3-oxo-dotriacontanoyl-CoA (cpd41230) in ModelSEED biochemistry

formula C53H92N7O18P3S, charge -4; SMILES CCCCCCCCCCCCCCCCCCCCCCCCCCCCCC(=O)CC(=O)SCCNC(=O)CCNC(=O)[C@H](O)C(C)(C)COP(=O)([O-])OP(=O)([O-])OC[C@H]1O[C@@H](n2cnc3c(N)ncnc32)[C@H](O)[C@@H]1OP(=O)([O-])[O-]; InChIKey VVJMBDPTYGWBEY-YQUCNGBHSA-J

Synonyms: 3-ketodotriacontanoyl-CoA(4-); 3-ketodotriacontanoyl-coenzyme A(4-); 3-ketolacceroyl-CoA(4-); 3-ketolacceroyl-coenzyme A(4-); 3-oxo-C32:0-CoA(4-); 3-oxodotriacontanoyl-CoA; 3-oxodotriacontanoyl-coenzyme A(4-); 3-oxolacceroyl-CoA

MetaCyc CPD-22012; ChEBI 83795

Formed in:
- H+ + Malonyl-CoA + triacontanoyl-CoA <=> CoA + CO2 + 3-oxo-dotriacontanoyl-CoA (rxn51809)
- NADP + (3R)-3-hydroxydotriacontanoyl-CoA <=> NADPH + H+ + 3-oxo-dotriacontanoyl-CoA (rxn58984)